Possible Homo sapiens genes, matched automatically to the figure's text: APEX1, INA, AKT1, AK1

Caption: Proposed model for CBL10 function. CBL10 functions as a crucial regulator in Na+ homeostasis under salt stress conditions, interacting with CIPK24 (SOS2) and CIPK8, and activating SOS1 pathway at plasma membrane for Na+ extrusion to apoplast and may be interacting with vacuolar H+ pumps (AVP1, VHA) facilitating Na+ sequestration into the vacuole. CBL10 also plays a key role in Ca2+ homeostasis, which in turn hints at this Ca2+ -sensor protein as a key master regulator of stress signaling in plants, involved in generation and fine tuning of Ca2+ signatures in the cytoplasm, through the coordination of different Ca2+ channels at different cellular localizations, such as plasma membrane (AtANN4) and probably tonoplast (TPC1), as well as in the cross-talk between Ca2+ and ROS, through regulation of RBOHs activity, for a rapid long-distance transmission of signals. CBL10 seems also to be involved in mobilizing Ca2+ stored in vacuole toward demanding tissues to compensate for Ca2+ deficiency caused by salinity and thus allowing development of the meristem and reproductive organs. Finally, functions of CBL10 in root have been associated with K+ uptake by negative regulation of AKT1 channel. Green arrows indicate activation by phosphorylation; red line indicates repression by direct interaction; gray arrows indicate activation by Ca2+, and question mark indicates hypothesized signaling processes that have not been verified yet.
Paper: The Ca2+ Sensor Calcineurin B–Like Protein 10 in Plants: Emerging New Crucial Roles for Plant Abiotic Stress Tolerance. Felix A. Plasencia, et al. Front Plant Sci. 2020;11:599944. PMC7843506, F1
Pathway figure: Proposed model for CBL10 function
